Organism: Oceanobacillus iheyensis (strain DSM 14371 / CIP 107618 / JCM 11309 / KCTC 3954 / HTE831)

Sub-pathway: S-adenosylmethioninamine from S-adenosyl-L-methionine
Step 1 of 1: S-adenosylmethionine decarboxylase proenzyme, gene speH (OB0938), UniProt Q8CV19, EC 4.1.1.50
  S-adenosyl-L-methionine + H(+) = S-adenosyl 3-(methylsulfanyl)propylamine + CO2 [RHEA:15981]
  Cofactors: pyruvate
  Evidence for the pathway: by sequence model

Pathway: S-adenosylmethioninamine biosynthesis (amine and polyamine biosynthesis) in Oceanobacillus iheyensis (strain DSM 14371 / CIP 107618 / JCM 11309 / KCTC 3954 / HTE831).
